LINC00649 (Homo sapiens): relations recorded in Comparative Toxicogenomics Database

LINC00649 is affected by 4,4'-sulfonyldiphenol [PMID 30616060]; clothianidin [PMID 31626844]; propanal [PMID 26079696]; sodium arsenite [PMID 34032870].